Lipid IV(A) biosynthesis in Shewanella violacea (strain JCM 10179 / CIP 106290 / LMG 19151 / DSS12)

Class: Glycolipid biosynthesis

Sub-pathway: lipid IV(A) from (3R)-3-hydroxytetradecanoyl-[acyl-carrier-protein] and UDP-N-acetyl-alpha-D-glucosamine
Step 2 of 6: UDP-3-O-acyl-N-acetylglucosamine deacetylase, gene lpxC (SVI_4027), UniProt Q9EV47, EC 3.5.1.108
  a UDP-3-O-[(3R)-3-hydroxyacyl]-N-acetyl-alpha-D-glucosamine + H2O = a UDP-3-O-[(3R)-3-hydroxyacyl]-alpha-D-glucosamine + acetate [RHEA:67816]
  Cofactors: Zn(2+)
  Evidence for the pathway: by sequence model
